EC 2.4.1.13: sucrose synthase (BRENDA) (part 4 of 11)

Inhibitors (-):
- 1 mM D-glucose 1-phosphate has no effect on the enzyme; Ricinus communis [Fedosejevs 2018]
- decrease of enzyme activity in degrading direction in leaves during fruit development; Cucumis sativus [Hu 2009]
- no inhibition by K+, Na+; Zea mays [Tsai 1974]
- not inhibitory: DTT, GSH, 2-mercaptoethanol, EDTA; not inhibitory: fructose 6-phosphate, glucose 1-phosphate, glucose 6-phosphate, fructose 1,6-diphosphate; not inhibitory: galactose, mannose, maltose, raffinose, 3-phosphoglycerate, phosphoenolpyruvate, ethanol, succinate, 2-oxoglutarate, glutamine, NAD+, diphosphate; Glycine max [Morell 1985]
- not inhibitory: cAMP; not inhibitory: fructose 2,6-diphosphate; not inhibitory: fructose 6-phosphate, glucose 1-phosphate, glucose 6-phosphate, fructose 1,6-diphosphate; Triticum aestivum [Larsen 1986]
- 2,5-dihydroxymethyl-(3S,4R)-dihydroxypyrrolidine; Solanum tuberosum [Römer 2004]
- 2,5-dihydroxymethyl-(3S,4R)-dihydroxypyrrolidine (30% inhibition); Solanum tuberosum [Sauerzapfe 2008]
- 5-deoxy-beta-D-fructose (competitive to D-fructose); Solanum tuberosum [Römer 2004]
- 5-deoxy-D-fructose (10% inhibition); Solanum tuberosum [Sauerzapfe 2008]
- 6-Dimethylaminopurine (sucrose-induced activity of sucrose synthase is strongly inhibited by okadaic acid and less by 6-dimethylaminopurine at early stages of regeneration, but not at the stages preceding DNA replication or mitotic activities); Vicia faba [Polit 2012]
- actin (0.001 mM, 17% inhibition of SuSy1); Nicotiana tabacum [Matic 2004]
- ADP (high concentrations); Oryza sativa [Nomura 1973]
- ADP (sucrose cleavage, not synthesis); Zea mays [Tsai 1974]
- Ag+ (at 0.4 mM); Pisum sativum [Sung 1977]
- AMP; Beta vulgaris, Triticum aestivum [Avigad 1966, Anand 1986]
- AMP (not inhibitory); Glycine max, Zea mays [Morell 1985, Tsai 1974]
- arbutin (no enzyme activity at 5 mM); Anabaena sp. [Porchia 1999]
- ATP; Beta vulgaris [Avigad 1966]
- ATP (inhibition of cleavage, not synthesis); Zea mays [Tsai 1974]
- ATP (strong); Ipomoea nil [Hisajima 1981]
- ATP (sucrose synthesis); Glycine max [Morell 1985]
- Ba2+; Triticum aestivum [Anand 1986]
- Ba2+ (2 mM, 90% residual activity); Micractinium conductrix [Chen 2023]
- Ca2+; Triticum aestivum, Zea mays [Anand 1986, Tsai 1974]
- Ca2+ (2 mM, 90% residual activity); Micractinium conductrix [Chen 2023]
- Ca2+ (sucrose cleavage); Ipomoea nil, Oryza sativa [Hisajima 1981, Huang 1998]
- CN-; Triticum aestivum [Anand 1986]
- Co2+ (0.05 mM, 20% loss of activity); Solanum tuberosum [Römer 2004]
- Cu2+; Solanum tuberosum [Römer 2004]
- Cu2+ (80-90% inhibition at 1 mM); Pyrus pyrifolia [Tanase 2000]
- Cu2+ (at 0.01 mM); Beta vulgaris [Avigad 1966]
- Cu2+ (at 0.4 mM); Pisum sativum [Sung 1977]
- Cu2+ (no activity at 1 mM); Oryza sativa [Elling 1995]
- D-fructose; Solanum tuberosum [Römer 2004]
- D-fructose (10 mM, about 80% loss of activity, SuSy1); Nicotiana tabacum [Matic 2004]
- D-fructose (mixed inhibitor with regard to both sucrose and UDP, substrate inhibition); Saccharum sp. [Schäfer 2004a]
- D-glucose 6-phosphate; Triticum aestivum [Verma 2018]
- D-glucose 6-phosphate (1 mM D-glucose 6-phosphate slightly decreases the enzyme activity by less than 20%); Ricinus communis [Fedosejevs 2018]
- F-; Triticum aestivum [Anand 1986]
- Fe2+ (no activity at 1 mM); Oryza sativa [Elling 1995]
- Fe3+ (0.4 mM); Pisum sativum [Sung 1977]
- fructose; Glycine max, Vicia faba [Morell 1985, Ross 1992]
- fructose (50% inhibition at 6 mM); Vicia faba [Weber 1996]
- fructose (above 20 mM, cosubstrate ADP-Glc, not with UDP-GLC); Anabaena sp. [Porchia 1999]
- fructose (competitive to sucrose); Leleba oldhami [Yang 1977]
- fructose (high concentration, sucrose synthesis); Oryza sativa [Nomura 1973]
- fructose (kinetics); Zea mays [Doehlert 1987]
- fructose (uncompetitive to UDPglucose); Helianthus tuberosus [Wolosiuk 1974]
- fructose noncompetitive; Daucus carota [Sebkova 1995]
- GDP (substrate inhibition occurs in the presence of GDP at concentrations above 10 mM); Nitrosomonas europaea [Diricks 2015]
- glucose; Glycine max, Zea mays [Morell 1985, Doehlert 1987]
- glucose (50% inhibition at 10 mM); Vicia faba [Weber 1996]
- glucose (uncompetitive to UDPglucose); Zea mays [Tsai 1974]
- glucose uncompetitive; Daucus carota [Sebkova 1995]
- GTP (sucrose cleavage); Ipomoea nil [Hisajima 1981]
- Hg2+ (0.4 mM); Pisum sativum [Sung 1977]
- Hg2+ (80% inhibition at 1 mM); Pyrus pyrifolia [Tanase 2000]
- Hg2+ (at 0.01 mM); Beta vulgaris [Avigad 1966]
- imidazole; Glycine max [Morell 1985]
- iodoacetic acid; Beta vulgaris [Avigad 1966]
- iodoacetic acid (partially reversible by GSH or DTT); Pisum sativum [Sung 1977]
- Mg2+; Zea mays, Denitrovibrio acetiphilus, Melioribacter roseus, Nitrosomonas europaea [Tsai 1974, Diricks 2015]
- Mg2+ (2 mM, 80-85% residual activity); Micractinium conductrix [Chen 2023]
- Mg2+ (sucrose cleavage); Ipomoea nil, Oryza sativa [Hisajima 1981, Huang 1998]
- Mn2+; Triticum aestivum [Anand 1986]
- Mn2+ (2 mM, 50% residual activity); Micractinium conductrix [Chen 2023]
- Mn2+ (3 mM); Zea mays [Su 1978]
- Mn2+ (38.5% inhibition at 2 mM); Triticum aestivum [Verma 2018]
- Mn2+ (sucrose cleavage); Ipomoea nil, Anabaena sp. [Hisajima 1981, Porchia 1999]
- N-ethylmaleimide; Beta vulgaris [Avigad 1966]
- N-ethylmaleimide (partially reversible by GSH or DTT); Pisum sativum [Sung 1977]
- NADP+; Triticum aestivum [Verma 2018]
- NH4+; Triticum aestivum [Anand 1986]
- Ni2+; Triticum aestivum, Solanum tuberosum [Anand 1986, Römer 2004]
- Ni2+ (2 mM, 20-30% residual activity); Micractinium conductrix [Chen 2023]
- okadaic acid (sucrose-induced activity of sucrose synthase is strongly inhibited by okadaic acid and less by 6-dimethylaminopurine at early stages of regeneration, but not at the stages preceding DNA replication or mitotic activities); Vicia faba [Polit 2012]
- p-hydroxymercuribenzoate; Beta vulgaris [Avigad 1966]
- p-hydroxymercuribenzoate (partially reversible by GSH or DTT); Pisum sativum [Sung 1977]
- quercetin (the enzyme is tolerant to quercetin up to a concentration of 1.5 mM); Glycine max [Pei 2019]
- Salicine (kinetics); Helianthus tuberosus [Wolosiuk 1974]
- sucrose; Solanum tuberosum [Römer 2004]
- sucrose (substrate inhibition); Saccharum sp. [Schäfer 2004a]
- TDP; Beta vulgaris [Avigad 1966]
- trehalose 6-phosphate (more than 90% inhibition at 1 mM); Ricinus communis [Fedosejevs 2018]
- Tris (ADP + sucrose); Vicia faba [Ross 1992]
- Tris (sucrose cleavage); Glycine max [Morell 1985]
- typical Michaelis-Menten behavior with respect to both UDP-glucose and D-fructose, no substrate inhibition at any UDP-glucose and D-fructose concentration tested; Arabidopsis thaliana [Almagro 2012]
- UDP; Solanum tuberosum [Römer 2004]
- UDP (at high concentrations; strong); Zea mays [Tsai 1974]
- UDP (kinetics; strong); Helianthus tuberosus [Wolosiuk 1974]
- UDP (strong); Beta vulgaris, Leleba oldhami, Glycine max, Cucumis sativus [Avigad 1966, Yang 1977, Morell 1985, Gross 1982]
- UDP (strong; sucrose synthesis, partially reversible by MgCl2); Triticum aestivum [Larsen 1986]
- UDP (substrate inhibition); Saccharum sp. [Schäfer 2004a]
- UDP (the wild type enzyme shows no significant inhibition of activity below 20 mM UDP); Acidithiobacillus caldus [Diricks 2017]
- UDP competitive to UDPglucose; strong; Ipomoea batatas [Murata 1971]
- UDP-glucose; Solanum tuberosum [Römer 2004]
- UDP-glucose (competitive with respect to UDP and mixed inhibitor with respect to sucrose; substrate inhibition); Saccharum sp. [Schäfer 2004a]
- UDPglucose; Leleba oldhami, Glycine max, Helianthus tuberosus [Yang 1977, Morell 1985, Wolosiuk 1974]
- UDPglucose (allosteric inhibition); Ipomoea nil [Hisajima 1981]
- UMP; Beta vulgaris [Avigad 1966]
- UTP; Beta vulgaris [Avigad 1966]
- UTP (sucrose cleavage; synthesis); Zea mays [Tsai 1974]
- UTP (synthesis); Ipomoea nil, Glycine max [Hisajima 1981, Morell 1985]
- Zn2+; Solanum tuberosum [Römer 2004]
- Zn2+ (80-90% inhibition at 1 mM); Pyrus pyrifolia [Tanase 2000]
- Zn2+ (strong); Zea mays [Tsai 1974]

Ki:
- 0.015 mM for Cu2+; Solanum tuberosum [Römer 2004]
- 0.025 mM for Zn2+; Solanum tuberosum [Römer 2004]
- 0.035 mM for Ni2+; Solanum tuberosum [Römer 2004]
- 0.086 mM for UDP (substrate inhibition); Saccharum sp. [Schäfer 2004a]
- 0.104 mM for UDP-glucose (substrate inhibition); Saccharum sp. [Schäfer 2004a]
- 0.11 mM for UDP; Solanum tuberosum [Römer 2004]
- 0.12 mM for UDP-glucose (pH 7.0, with respect to UDP, competitive); Saccharum sp. [Schäfer 2004a]
- 0.18 mM for UDP-glucose (pH 7.0, with respect to sucrose, mixed); Saccharum sp. [Schäfer 2004a]
- 0.3 mM for 5-deoxy-beta-D-fructose; Solanum tuberosum [Römer 2004]
- 1-1.5 mM for Mn2+ (sucrose cleavage); Anabaena sp. [Porchia 1999]
- 1.8 mM for D-fructose (pH 7.0, with respect to sucrose, mixed); Saccharum sp. [Schäfer 2004a]
- 2.23 mM for fructose (substrate inhibition); Saccharum sp. [Schäfer 2004a]
- 2.3 mM for UDP-glucose; Solanum tuberosum [Römer 2004]
- 2.48 mM for fructose; Vicia faba [Ross 1992]
- 227 mM for sucrose (substrate inhibition); Saccharum sp. [Schäfer 2004a]
- 35.9 mM for D-fructose; Solanum tuberosum [Römer 2004]
- 4.1 mM for D-fructose (pH 7.0, with respect to UDP, mixed); Saccharum sp. [Schäfer 2004a]
- 43 mM for glucose (uncompetitive to fructose); Zea mays [Doehlert 1987]
- 50 mM for GDP (pH 7.0, 60°C); Nitrosomonas europaea [Diricks 2015]
- 53 mM for glucose (uncompetitive to UDP-glucose); Zea mays [Doehlert 1987]

IC50:
- 0.201 mM for trehalose 6-phosphate (at pH 7.0 and 25°C); Ricinus communis [Fedosejevs 2018]
- 1.5 mM for 2,5-dihydroxymethyl-(3S,4R)-dihydroxypyrrolidine; Solanum tuberosum [Sauerzapfe 2008]

KM:
- Michaelis-Menten kinetics; Denitrovibrio acetiphilus, Melioribacter roseus, Acidithiobacillus caldus [Diricks 2015]
- Michaelis-Menten kinetics, except for GDP; Nitrosomonas europaea [Diricks 2015]
- kinetic study; Leleba oldhami [Yang 1977]
- 0.00191 mM for UDP (pH 7.0); Saccharum sp. [Schäfer 2004a]
- 0.00191 mM for UDP (pH 7.0, isoform SuSyC); Saccharum officinarum [Schafer 2005]
- 0.002 mM for UDP (at pH 7.0, temperature not specified in the publication); Saccharum sp. [Schmoelzer 2016]
- 0.0041 mM for UDP (pH 7.6, 30°C); Solanum tuberosum [Römer 2004]
- 0.005 mM for UDP; Glycine max [Morell 1985]
- 0.005 mM for UDP (at pH 7.5 and 30°C); Glycine max [Schmoelzer 2016]
- 0.0076 mM for UDP (25°C, isoform SuSy1); Nicotiana tabacum [Matic 2004]
- 0.012 mM for dTDP (pH 7.6, 30°C); Solanum tuberosum [Römer 2004]
- 0.012 mM for UDP-alpha-D-glucose (at pH 7.5 and 30°C); Glycine max [Schmoelzer 2016]
- 0.012-0.033 mM for UDPglucose; Prunus persica, Glycine max [Moriguchi 1988, Morell 1985]
- 0.017 mM for ADP (isoform SUS1, at pH 7.0 and 37°C); Arabidopsis thaliana [Schmoelzer 2016]
- 0.02 mM for UDP (at pH 6.5 and 25°C); Solanum chmielewskii [Schmoelzer 2016]
- 0.03 mM for ADP-alpha-D-glucose (at pH 7.0 and 37°C); Thermosynechococcus vestitus [Schmoelzer 2016]
- 0.03 mM for UDP (isoform SUS1, at pH 7.0 and 30°C); Pyrus pyrifolia [Schmoelzer 2016]
- 0.032 mM for sucrose (in the presence of 0.2 mM trehalose 6-phosphate, at pH 7.0 and 25°C); Ricinus communis [Fedosejevs 2018]
- 0.032 mM for UDP (25°C, isoform SuSy2); Nicotiana tabacum [Matic 2004]
- 0.033 mM for ADP-glucose (pH 7.0, 37°C, recombinant enzyme); Thermosynechococcus vestitus [Figueroa 2013]
- 0.033 mM for UDP-alpha-D-glucose (isoform SUS3, at pH 8.5 and 25°C); Prunus persica [Schmoelzer 2016]
- 0.037 mM for sucrose (in the absence of trehalose 6-phosphate, at pH 7.0 and 25°C); Ricinus communis [Fedosejevs 2018]
- 0.04 mM for ADP-alpha-D-glucose (at pH 8.0 and 37°C); Nitrosomonas europaea [Schmoelzer 2016]
- 0.044 mM for ADP-glucose (pH 7.0, 60°C); Nitrosomonas europaea [Wu 2015]
- 0.044 mM for UDP-alpha-D-glucose (isoform SUS1, at pH 9.5 and 25°C); Arabidopsis thaliana [Schmoelzer 2016]
- 0.05 mM for ADP (at pH 7.0 and 25°C); Prunus persica [Schmoelzer 2016]
- 0.05 mM for UDP-glucose; Pyrus pyrifolia [Tanase 2000]
- 0.052 mM for UDP (in the presence of 0.2 mM trehalose 6-phosphate, at pH 7.0 and 25°C); Ricinus communis [Fedosejevs 2018]
- 0.056 mM for UDP-alpha-D-glucose (isoform SUS6, at pH 9.5 and 25°C); Arabidopsis thaliana [Schmoelzer 2016]
- 0.058 mM for UDP-alpha-D-glucose (isoform SUS2, at pH 9.0 and 30°C); Pisum sativum [Schmoelzer 2016]
- 0.06 mM for UDP (isoform SUS2, at pH 7.0 and 30°C); Pyrus pyrifolia [Schmoelzer 2016]
- 0.061 mM for UDP (in the absence of trehalose 6-phosphate, at pH 7.0 and 25°C); Ricinus communis [Fedosejevs 2018]
- 0.061-0.094 mM for UDP; Prunus persica [Moriguchi 1988]
- 0.061-0.094 mM for UDP (cosubstrate TDP, pH 6); Beta vulgaris [Avigad 1966]
- 0.069 mM for UDP; Pyrus pyrifolia [Tanase 2000]
- 0.069 mM for UDP-alpha-D-glucose (isoform SUS4, at pH 9.5 and 25°C); Arabidopsis thaliana [Schmoelzer 2016]
- 0.07 mM for UDP-alpha-D-glucose (isoform SUS2, at pH 8.0 and 30°C); Pyrus pyrifolia [Schmoelzer 2016]
- 0.08 mM for UDP (at pH 7.0 and 25°C); Prunus persica [Schmoelzer 2016]
- 0.082 mM for UDP (isoform SUS1, at pH 7.5 and 30°C); Pisum sativum [Schmoelzer 2016]
- 0.085 mM for UDP (isoform SUS1, at pH 6.0 and 25°C); Arabidopsis thaliana [Schmoelzer 2016]
- 0.09 mM for UDP-alpha-D-glucose (at pH 8.5 and 25°C); Solanum chmielewskii [Schmoelzer 2016]
- 0.09 mM for UDP-alpha-D-glucose (isoform SUS3, at pH 9.0 and 30°C); Pisum sativum [Schmoelzer 2016]
- 0.0916 mM for sucrose (pH 7.6, 30°C); Solanum tuberosum [Römer 2004]
- 0.092 mM for UDP (mutant S31D, pH 7, 37°C); Micractinium conductrix [Chen 2023]
- 0.11 mM for ADP (isoform SUS1, at pH 7.0 and 30°C); Pyrus pyrifolia [Schmoelzer 2016]
- 0.11 mM for UDP (at pH 6.0 and 37°C); Oryza sativa [Schmoelzer 2016]
- 0.11 mM for UDP (isoform SUS3, at pH 7.5 and 30°C); Pisum sativum [Schmoelzer 2016]
- 0.11 mM for UDPglucose; Populus tremuloides [Graham 1978]
- 0.13 mM for ADP; Glycine max [Morell 1985]
- 0.13 mM for ADP (at pH 7.5 and 30°C); Glycine max [Schmoelzer 2016]
- 0.13 mM for UDP (at pH 6.0 and 37°C); Ipomoea batatas [Schmoelzer 2016]
- 0.14 mM for UDP (at pH 6.0 and 37°C); Solanum tuberosum [Schmoelzer 2016]
- 0.14 mM for UDP (at pH 6.5 and 30°C); Zea mays [Schmoelzer 2016]
- 0.14 mM for UDP (wild-type, pH 7, 37°C); Micractinium conductrix [Chen 2023]
- 0.14-0.15 mM for UDP; Zea mays [Tsai 1974]
- 0.14-0.15 mM for UDP (Tris buffer); Vicia faba [Ross 1992]
- 0.15 mM for ADP; Hordeum vulgare, Solanum tuberosum [Baroja-Fernandez 2003]
- 0.15 mM for ADP (at pH 7.0 and 37°C); Hordeum vulgare [Schmoelzer 2016]
- 0.15 mM for ADP (pH 7.0, 37°C); Arabidopsis thaliana [Baroja-Fernandez 2012]
- 0.15 mM for UDP (isoform SUS2, at pH 7.5 and 30°C); Pisum sativum [Schmoelzer 2016]
- 0.17 mM for ADP (at pH 7.0 and 60°C); Acidithiobacillus caldus [Schmoelzer 2016]
- 0.17 mM for ADP (pH 7.0, 37°C); Arabidopsis thaliana [Baroja-Fernandez 2012]
- 0.17 mM for ADP (pH 7.0, 60°C); Acidithiobacillus caldus [Diricks 2015]
- 0.17 mM for ADP-alpha-D-glucose (isoform SUS1, at pH 8.0 and 30°C); Pyrus pyrifolia [Schmoelzer 2016]
- 0.17-0.2 mM for GDP; Vigna radiata var. radiata [Delmer 1972]
- 0.17-0.2 mM for GDP (cosubstrate UDP, ADP, HEPES buffer); Vicia faba [Ross 1992]
- 0.18 mM for ADP (at pH 7.0 and 37°C); Thermosynechococcus vestitus [Schmoelzer 2016]
- 0.18 mM for ADP (pH 7.0, 37°C, recombinant enzyme); Thermosynechococcus vestitus [Figueroa 2013]
- 0.2 mM for UDP (isoform SUS1, at pH 7.5 and 30°C); Solanum tuberosum [Schmoelzer 2016]
- 0.2 mM for UDP (recombinant enzyme expressed in Escherichia coli); Solanum tuberosum [Sauerzapfe 2008]
- 0.2 mM for UDP-alpha-D-glucose (isoform SUS3, at pH 9.5 and 25°C); Arabidopsis thaliana [Schmoelzer 2016]
- 0.21 mM for ADP (at pH 7.0 and 25°C); Vicia faba [Schmoelzer 2016]
- 0.21 mM for UDP (at pH 7.0 and 25°C); Vicia faba [Schmoelzer 2016]
- 0.21 mM for UDP-alpha-D-glucose (isoform SUS1, at pH 9.0 and 30°C); Pisum sativum [Schmoelzer 2016]
- 0.214 mM for UDP (pH 7.0, isoform SuSyB); Saccharum officinarum [Schafer 2005]
- 0.22 mM for UDP; Hordeum vulgare, Solanum tuberosum [Baroja-Fernandez 2003]
- 0.22 mM for UDP (at pH 7.0 and 37°C); Hordeum vulgare [Schmoelzer 2016]
- 0.22 mM for UDP (isoform SUS4, at pH 7.0 and 37°C); Solanum tuberosum [Schmoelzer 2016]
- 0.23 mM for UDP-alpha-D-glucose (at pH 7.3, temperature not specified in the publication); Saccharum sp. [Schmoelzer 2016]
- 0.234 mM for UDP-glucose (pH 7.3); Saccharum sp. [Schäfer 2004a]
- 0.234 mM for UDP-glucose (pH 7.5, isoform SuSyC); Saccharum officinarum [Schafer 2005]
- 0.25 mM for UDP (pH 7.0, 37°C); Arabidopsis thaliana [Baroja-Fernandez 2012]
- 0.29 mM for UDP-alpha-D-glucose (isoform SUS1, at pH 8.0 and 30°C); Pyrus pyrifolia [Schmoelzer 2016]
- 0.3 mM for ADP (at pH 7.0 and 60°C); Acidithiobacillus caldus [Diricks 2017]
- 0.3 mM for ADP (isoform SUS4, at pH 7.0 and 37°C); Solanum tuberosum [Schmoelzer 2016]
- 0.3 mM for UDP (mutant enzyme SUS2-DELTA9, at pH 5.5 and 50°C); Glycyrrhiza uralensis [Zhang 2019]
- 0.3 mM for UDP (recombinant enzyme expressed in Saccharomyces cerevisiae); Solanum tuberosum [Sauerzapfe 2008]
- 0.3-0.38 mM for UDPglucose (cosubstrate TDP); Vigna radiata var. radiata [Delmer 1972]
- 0.3-0.38 mM for UDPglucose (isozyme SS2); Cucumis sativus [Gross 1982]
- 0.3-0.38 mM for UDPglucose (pH 7.2); Beta vulgaris [Avigad 1966]
- 0.31 mM for UDP (isoform SUS2, at pH 6.5 and 35°C); Beta vulgaris [Schmoelzer 2016]
- 0.31 mM for UDP (pH 6.5, 35°C, SuSyII); Beta vulgaris [Klotz 2003]
- 0.32 mM for UDP (at pH 8.3 and 30°C); Helianthus tuberosus [Schmoelzer 2016]
- 0.34 mM for UDP (isoform SUS1, at pH 6.5 and 35°C); Beta vulgaris [Schmoelzer 2016]
- 0.34 mM for UDP (pH 6.5, 35°C, SuSyI); Beta vulgaris [Klotz 2003]
- 0.39 mM for UDP (isoform SUS1, at pH 7.0 and 37°C); Arabidopsis thaliana [Schmoelzer 2016]
- 0.39 mM for UDP (pH 7.0, 37°C); Arabidopsis thaliana [Baroja-Fernandez 2012]
- 0.4 mM for UDP-glucose (recombinant enzyme); Vigna radiata [Nakai 1997]
- 0.41 mM for UDP; Oryza sativa [Elling 1995]
- 0.41 mM for UDP (at pH 6.5 and 30°C); Oryza sativa [Schmoelzer 2016]
- 0.42 mM for UDP-glucose (25°C, isoform SuSy1); Nicotiana tabacum [Matic 2004]
- 0.43 mM for UDP-alpha-D-glucose (isoform SUS2, at pH 9.5 and 25°C); Beta vulgaris [Schmoelzer 2016]
- 0.43 mM for UDP-glucose (pH 6.5, 35°C, SuSyII); Beta vulgaris [Klotz 2003]
- 0.44 mM for ADP (at pH 6.0 and 37°C); Ipomoea batatas [Schmoelzer 2016]
- 0.44 mM for ADP (at pH 7.0 and 60°C); Nitrosomonas europaea [Schmoelzer 2016]
- 0.44 mM for ADP (pH 7.0, 60°C); Nitrosomonas europaea [Diricks 2015]
- 0.44-0.9 mM for CDP; Tetradesmus obliquus, Chlorella vulgaris, Oryza sativa, Vigna radiata var. radiata [Duran 1977, Nomura 1973, Delmer 1972]
- 0.44-0.9 mM for CDP (pH 7.2); Beta vulgaris [Avigad 1966]
- 0.45 mM for UDP-glucose (25°C, isoform SuSy2); Nicotiana tabacum [Matic 2004]
- 0.5 mM for UDP-glucose (pH 8.0, 30°C); Solanum tuberosum [Römer 2004]
- 0.53 mM for UDP-glucose (pH 7.5, isoform SuSyB); Saccharum officinarum [Schafer 2005]
- 0.59 mM for UDP (mutant enzyme SUS1-DELTA9, at pH 5.5 and 50°C); Glycyrrhiza uralensis [Zhang 2019]
- 0.6 mM for UDP-alpha-D-glucose (isoform SUS1, at pH 9.5 and 25°C); Beta vulgaris [Schmoelzer 2016]
- 0.6 mM for UDP-alpha-D-glucose (recombinant enzyme expressed in Saccharomyces cerevisiae); Solanum tuberosum [Sauerzapfe 2008]
- 0.6 mM for UDP-glucose (pH 7.5, 35°C, SuSyI); Beta vulgaris [Klotz 2003]
- 0.64 mM for UDP-alpha-D-glucose (at pH 8.0 and 30°C); Helianthus tuberosus [Schmoelzer 2016]
- 0.65 mM for TDP; Oryza sativa [Elling 1995]
- 0.67 mM for ADP-alpha-D-glucose (isoform SUS3, at pH 8.5 and 25°C); Prunus persica [Schmoelzer 2016]
- 0.69 mM for UDP (at pH 7.0 and 60°C); Nitrosomonas europaea [Schmoelzer 2016]
- 0.69 mM for UDP (pH 7.0, 60°C); Nitrosomonas europaea [Diricks 2015]
- 0.71 mM for UDP-alpha-D-glucose (at pH 7.5 and 37°C); Ipomoea batatas [Schmoelzer 2016]
- 0.74 mM for UDP (wild type enzyme isoform SUS1, at pH 5.5 and 50°C); Glycyrrhiza uralensis [Zhang 2019]
- 0.77 mM for UDP-GlcNAc (pH 8.0, 30°C); Solanum tuberosum [Römer 2004]
- 0.78 mM for ADP-alpha-D-glucose (isoform SUS2, at pH 8.0 and 30°C); Pyrus pyrifolia [Schmoelzer 2016]
- 0.83 mM for UDP-alpha-D-glucose (at pH 7.5, temperature not specified in the publication); Vigna radiata [Schmoelzer 2016]
- 0.83 mM for UDP-glucose; Vigna radiata [Nakai 1997]
- 0.89 mM for UDP (wild type enzyme isoform SUS2, at pH 5.5 and 50°C); Glycyrrhiza uralensis [Zhang 2019]
- 0.89 mM for UDP-alpha-D-glucose (at pH 8.0 and 37°C); Nitrosomonas europaea [Schmoelzer 2016]
- 0.89 mM for UDP-glucose (pH 7.0, 60°C); Nitrosomonas europaea [Wu 2015]
- 0.9 mM for CDP (pH 7.0, 37°C, recombinant enzyme); Thermosynechococcus vestitus [Figueroa 2013]
- 0.98-1.66 mM for fructose; Leleba oldhami, Solanum tuberosum [Yang 1977, Murata 1972]
- 0.98-1.66 mM for fructose (cosubstrate ADPglucose); Glycine max [Morell 1985]
- 0.98-1.66 mM for fructose (cosubstrate CDP); Glycine max [Morell 1985]
- 0.98-1.66 mM for fructose (cosubstrate UDP); Triticum aestivum [Anand 1986]
- 0.98-1.66 mM for fructose (cosubstrate UDPglucose, ADP); Zea mays [Tsai 1974]
- 1 mM for D-fructose (with UDP-alpha-D-glucose as cosubstrate, at pH 7.5 and 37°C); Ipomoea batatas [Schmoelzer 2016]
- 1.05 mM for D-fructose (25°C, isoform SuSy1); Nicotiana tabacum [Matic 2004]
- 1.07 mM for UDP (pH 7.0, isoform SuSyA); Saccharum officinarum [Schafer 2005]
- 1.1 mM for D-fructose (isoform SUS1, with UDP-alpha-D-glucose as cosubstrate, at pH 9.5 and 25°C); Beta vulgaris [Schmoelzer 2016]
- 1.1 mM for D-fructose (pH 7.5, 35°C, SuSyI); Beta vulgaris [Klotz 2003]
- 1.1 mM for GDP (pH 7.0, 37°C, recombinant enzyme); Thermosynechococcus vestitus [Figueroa 2013]
- 1.14 mM for UDP-alpha-D-glucose (at pH 8.0 and 30°C); Zea mays [Schmoelzer 2016]
- 1.15 mM for ADP; Anabaena sp. [Porchia 1999]
- 1.15 mM for ADP (at pH 6.5 and 30°C); Anabaena sp. [Schmoelzer 2016]
- 1.18 mM for UDP (at pH 6.5 and 37 °C); Triticum aestivum [Verma 2018]
- 1.25 mM for ADP (at pH 6.5 and 30°C); Zea mays [Schmoelzer 2016]
- 1.25 mM for UDP; Anabaena sp. [Porchia 1999]
- 1.25 mM for UDP (at pH 6.5 and 30°C); Anabaena sp. [Schmoelzer 2016]
- 1.28 mM for CDP (pH 7.0, 60°C); Nitrosomonas europaea [Diricks 2015]
- 1.3 mM for ADP-alpha-D-glucose (at pH 7.5 and 30°C); Anabaena sp. [Schmoelzer 2016]
- 1.3 mM for UDP (at pH 7.0 and 37°C); Thermosynechococcus vestitus [Schmoelzer 2016]
- 1.3 mM for UDP (pH 7.0, 37°C, recombinant enzyme); Thermosynechococcus vestitus [Figueroa 2013]
- 1.4 mM for D-fructose (with UDP-alpha-D-glucose as cosubstrate, at pH 7.5 and 37°C); Solanum tuberosum [Schmoelzer 2016]
- 1.4 mM for TDP (pH 7.0, 37°C, recombinant enzyme); Thermosynechococcus vestitus [Figueroa 2013]
- 1.4 mM for UDP-alpha-D-glucose (recombinant enzyme expressed in Escherichia coli); Solanum tuberosum [Sauerzapfe 2008]
- 1.56 mM for GDP (pH 7.0, 60°C); Nitrosomonas europaea [Diricks 2015]
- 1.6 mM for ADP-alpha-D-glucose (at pH 7.5 and 30°C); Glycine max [Schmoelzer 2016]
- 1.6 mM for D-fructose (with UDP-alpha-D-glucose as cosubstrate, at pH 8.0 and 30°C); Helianthus tuberosus [Schmoelzer 2016]
- 1.7 mM for UDP-alpha-D-glucose (at pH 7.0 and 37°C); Thermosynechococcus vestitus [Schmoelzer 2016]
- 1.7 mM for UDP-glucose (pH 7.0, 37°C, recombinant enzyme); Thermosynechococcus vestitus [Figueroa 2013]
- 1.8 mM for ADP-alpha-D-glucose (at pH 7.3 and 26°C); Vigna radiata [Schmoelzer 2016]
- 1.8 mM for D-fructose (isoform SUS2, with UDP-alpha-D-glucose as cosubstrate, at pH 9.5 and 25°C); Beta vulgaris [Schmoelzer 2016]
- 1.8 mM for D-fructose (pH 6.5, 35°C, SuSyII); Beta vulgaris [Klotz 2003]
- 1.92-2.7 mM for UDPglucose; Leleba oldhami, Solanum tuberosum, Oryza sativa [Yang 1977, Murata 1972]
- 1.94 mM for ADP (isoform SUS2, at pH 7.0 and 30°C); Pyrus pyrifolia [Schmoelzer 2016]
- 10 mM for sucrose (with UDP as cosubstrate, at pH 7.5 and 37°C); Manihot esculenta [Schmoelzer 2016]
- 10.4 mM for D-fructose (isoform SUS1, with UDP-alpha-D-glucose as cosubstrate, at pH 9.0 and 30°C); Pisum sativum [Schmoelzer 2016]
- 100 mM for sucrose (isoform SUS1, with UDP as cosubstrate, at pH 6.5 and 35°C); Beta vulgaris [Schmoelzer 2016]
- 100 mM for sucrose (pH 6.5, 35°C, SuSyI); Beta vulgaris [Klotz 2003]
- 105 mM for sucrose (with ADP as cosubstrate, at pH 6.0 and 37°C); Oryza sativa [Schmoelzer 2016]
- 108 mM for sucrose; Oryza sativa [Elling 1995]
- 108 mM for sucrose (with UDP as cosubstrate, at pH 6.5 and 30°C); Oryza sativa [Schmoelzer 2016]
- 109 mM for sucrose (pH 7.0, isoform SuSyB); Saccharum officinarum [Schafer 2005]
- 11.5 mM for D-fructose (isozyme SS1); Cucumis sativus [Gross 1982]
- 11.7 mM for D-fructose (pH 7.5, isoform SuSyB); Saccharum officinarum [Schafer 2005]
- 12 mM for D-fructose (pH 7.0, 37°C, recombinant enzyme, with UDP-glucose); Thermosynechococcus vestitus [Figueroa 2013]
- 12 mM for D-fructose (with UDP-alpha-D-glucose as cosubstrate, at pH 7.0 and 37°C); Thermosynechococcus vestitus [Schmoelzer 2016]
- 12.4 mM for D-fructose (isoform SUS6, with UDP-alpha-D-glucose as cosubstrate, at pH 9.5 and 25°C); Arabidopsis thaliana [Schmoelzer 2016]
- 12.5 mM for sucrose (with ADP as cosubstrate, at pH 7.5 and 37°C); Manihot esculenta [Schmoelzer 2016]
- 120 mM for D-fructose (pH 7.0, 60°C, with UDP-glucose); Nitrosomonas europaea [Wu 2015]
- 120 mM for D-fructose (with UDP-alpha-D-glucose as cosubstrate, at pH 8.0 and 37°C); Nitrosomonas europaea [Schmoelzer 2016]
- 125 mM for sucrose (with ADP as cosubstrate, at pH 6.0 and 37°C); Ipomoea batatas [Schmoelzer 2016]
- 14.28 mM for sucrose (at pH 6.5 and 37 °C); Triticum aestivum [Verma 2018]
- 140 mM for sucrose (pH 7.0, 60°C, with ADP); Nitrosomonas europaea [Diricks 2015]
- 145 mM for sucrose (cosubstrate ADP, pH 7.0, 37°C); Arabidopsis thaliana [Baroja-Fernandez 2012]
- 16.7 mM for sucrose; Vigna radiata [Nakai 1997]
- 16.9 mM for CDP (pH 7.0, 60°C); Acidithiobacillus caldus [Diricks 2015]
- 16.9-40 mM for sucrose; Leleba oldhami, Glycine max, Vicia faba, Zea mays [Yang 1977, Morell 1985, Ross 1992, Tsai 1974]
- 16.9-40 mM for sucrose (cosubstrate ADP); Vigna radiata var. radiata [Delmer 1972]
- 161 mM for sucrose (recombinant enzyme); Vigna radiata [Nakai 1997]
- 169 mM for sucrose (with UDP as cosubstrate, at pH 7.0 and 25°C); Vicia faba [Schmoelzer 2016]
- 18.6 mM for fructose; Pyrus pyrifolia [Tanase 2000]
- 183 mM for sucrose (with ADP as cosubstrate, at pH 6.0 and 37°C); Solanum tuberosum [Schmoelzer 2016]
- 185 mM for sucrose (cosubstrate ADP, pH 7.0, 37°C); Arabidopsis thaliana [Baroja-Fernandez 2012]
- 185 mM for sucrose (isoform SUS1, with ADP as cosubstrate, at pH 7.0 and 37°C); Arabidopsis thaliana [Schmoelzer 2016]
- 2 mM for UDP-alpha-D-glucose (at pH 7.5 and 37°C); Solanum tuberosum [Schmoelzer 2016]
- 2-3 mM for D-fructose (with ADP-alpha-D-glucose as cosubstrate, at pH 7.3 and 26°C); Vigna radiata [Schmoelzer 2016]
- 2.08 mM for D-fructose (with UDP-alpha-D-glucose as cosubstrate, at pH 8.0 and 30°C); Zea mays [Schmoelzer 2016]
- 2.08-3.1 mM for fructose; Oryza sativa, Zea mays [Murata 1972, Tsai 1974]
- 2.08-3.1 mM for fructose (pH 7.2); Beta vulgaris [Avigad 1966]
- 2.1 mM for D-fructose (pH 8.0, 30°C); Solanum tuberosum [Römer 2004]
- 2.5 mM for D-fructose (with ADP-alpha-D-glucose as cosubstrate, at pH 7.5 and 37°C); Manihot esculenta [Schmoelzer 2016]
- 2.6 mM for D-fructose (with UDP-alpha-D-glucose as cosubstrate, at pH 7.5 and 37°C); Manihot esculenta [Schmoelzer 2016]
- 2.65 mM for D-fructose (25°C, isoform SuSy2); Nicotiana tabacum [Matic 2004]
- 2.7 mM for UDP-alpha-D-glucose (at pH 7.5 and 30°C); Anabaena sp. [Schmoelzer 2016]
- 2.7 mM for UDP-alpha-D-glucose (at pH 7.5 and 37°C); Oryza sativa [Schmoelzer 2016]
- 2.9 mM for D-fructose (with UDP-alpha-D-glucose as cosubstrate, at pH 7.5 and 37°C); Oryza sativa [Schmoelzer 2016]
- 20.9 mM for D-fructose (isoform SUS2, with UDP-alpha-D-glucose as cosubstrate, at pH 9.0 and 30°C); Pisum sativum [Schmoelzer 2016]
- 210 mM for sucrose (cosubstrate: ADP); Hordeum vulgare, Solanum tuberosum [Baroja-Fernandez 2003]
- 210 mM for sucrose (with ADP as cosubstrate, at pH 7.0 and 37°C); Hordeum vulgare [Schmoelzer 2016]
- 22.2 mM for D-fructose (isoform SUS2, with UDP-alpha-D-glucose as cosubstrate, at pH 8.0 and 30°C); Pyrus pyrifolia [Schmoelzer 2016]
- 22.3 mM for sucrose (25°C, isoform SuSy1); Nicotiana tabacum [Matic 2004]

References:
[Avigad 1966] Avigad, G.; Milner, Y. UDP-Glucose:fructose transglucosylase from suger beet roots (1966), Methods Enzymol., 8, 341-345.
[Moriguchi 1988] Moriguchi, T.; Yamaki, S. Purification and characterization of sucrose synthase from peach (Prunus persica) fruit (1988), Plant Cell Physiol., 29, 1361-1366.
[Anand 1986] Anand, S.; Singh, R. Sucrose synthase from immature wheat grains (1986), J. Plant Sci. Res., 2, 1-10.
[Larsen 1986] Larsen, A.E.; Salerno, G.L.; Pontis, G. Sucrose synthase from wheat leaves. Comparison with the wheat germ enzyme (1986), Physiol. Plant., 67, 37-42.
[Hisajima 1981] Hisajima, S.; Ito, T. Purification and properties of sucrose synthetase from morning glory callus cells (1981), Biol. Plant., 23, 356-364.
[Sung 1977] Sung, H.Y.; Su, J.C. Sucrose synthetase. II. Sucrose synthetase isozymes of pea seedlings - purification and general properties (1977), J. Chin. Biochem. Soc., 6, 22-37.
[Yang 1977] Yang, C.L.; Su, J.C. Kinetic mechanism of sucrose synthetase from the shoot of bamboo Leleba oldhami (1977), Proc. Natl. Sci. Counc. Part 2 (Taiwan), 10, 271-284.
[Duran 1977] Duran, W.R.; Pontis, H.G. Sucrose metabolism in green algae. I. The presence of sucrose synthetase and sucrose phosphate synthetase (1977), Mol. Cell. Biochem., 16, 149-152.
[Nomura 1973] Nomura, T.; Akazawa, T. Enzymic mechanism of starch stynthesis in ripening rice grains. VII. Purification and enzymic properties of sucrose synthetase (1973), Arch. Biochem. Biophys., 156, 644-652.
[Delmer 1972] Delmer, D.P. The purification and properties of sucrose synthetase from etiolated Phaseolus aureus seedlings (1972), J. Biol. Chem., 247, 3822-3828.
[Murata 1972] Murata, T. Sucrose synthetase of rice grains and potato tubers (1972), Agric. Biol. Chem., 36, 1815-1818.
[Murata 1971] Murata, T. Sucrose synthetase of sweet potato roots (1971), Agric. Biol. Chem., 35, 1441-1448.
[Su 1978] Su, J.C.; Preiss, J. Purification and properties of sucrose synthase from maize (1978), Plant Physiol., 61, 389-393.
[Morell 1985] Morell, M.; Copeland, L. Sucrose synthase of soybean nodules (1985), Plant Physiol., 78, 149-154.
[Graham 1978] Graham, L.L.; Johnson, M.A. Sucrose synthetase from triploid quaking aspen callus (1978), Phytochemistry, 17, 1231-1233.
[Gross 1982] Gross, K.C.; Pharr, D.M. Cucumber fruit sucrose synthetase isozymes (1982), Phytochemistry, 21, 1241-1244.
[Ross 1992] Ross, H.A.; Davies, H.V. Purification and characterization of sucrose synthase from the cotyledons of Vicia faba L. (1992), Plant Physiol., 100, 1008-1013.
[Doehlert 1987] Doehlert, D.C. Substrate inhibition of maize endosperm sucrose synthase by fructose and its interaction with glucose inhibition (1987), Plant Sci., 52, 153-157.
[Tsai 1974] Tsai, C.Y. Sucrose-UDP glucosyltransferase of Zea mays endosperm (1974), Phytochemistry, 13, 885-891.
[Wolosiuk 1974] Wolosiuk, R.W.; Pontis, H.G. Studies on sucrose synthetase. Kinetic mechanism (1974), Arch. Biochem. Biophys., 165, 140-145.
[Elling 1995] Elling, L.; Kula, M.R. Characterization of sucrose synthase from rice grains for the enzymic synthesis of UDP and TDP glucose (1995), Enzyme Microb. Technol., 17, 929-934.
[Porchia 1999] Porchia, A.C.; Curatti, L.; Salerno, G.L. Sucrose metabolism in cyanobacteria: sucrose synthase from Anabaena sp. strain PCC 7119 is remarkably different from the plant enzymes with respect to substrate affinity and amino-terminal sequence (1999), Planta, 210, 34-40.
[Tanase 2000] Tanase, K.; Yamaki, S. Purification and characterization of two sucrose synthase isoforms from Japanese pear fruit (2000), Plant Cell Physiol., 41, 408-414.
[Weber 1996] Weber, H.; Buchner, P.; Borisjuk, L.; Wobus, U. Sucrose metabolism during cotyledon development of Vicia faba l. is controlled by the concerted action of both sucrose-phosphate synthase and sucrose synthase: Expression patterns, metabolic regulation and implications for seed development (1996), Plant J., 9, 841-850.
[Nakai 1997] Nakai, T.; Tonouchi, N.; Tsuchida, T.; Mori, H.; Sakai, F.; Hayashi, T. Expression and characterization of sucrose synthase from mung bean seedlings in Escherichia coli (1997), Biosci. Biotechnol. Biochem., 61, 1500-1503.
[Sebkova 1995] Sebkova, V.; Unger, C.; Hardegger, M.; Sturm, A. Biochemical, physiological, and molecular characterization of sucrose synthase from Daucus carota (1995), Plant Physiol., 108, 75-83.
[Huang 1998] Huang, D.Y.; Wang, A.Y. Purification and characterization of sucrose synthase isozymes from etiolated rice seedlings (1998), Biochem. Mol. Biol. Int., 46, 107-113.
[Schäfer 2004a] Schäfer, W.E.; Rohwer, J.M.; Botha, F.C. A kinetic study of sugarcane sucrose synthase (2004), Eur. J. Biochem., 271, 3971-3977.
[Römer 2004] Römer, U.; Schrader, H.; Gunther, N.; Nettelstroth, N.; Frommer, W.B.; Elling, L. Expression, purification and characterization of recombinant sucrose synthase 1 from Solanum tuberosum L. for carbohydrate engineering (2004), J. Biotechnol., 107, 135-149.
[Schafer 2005] Schafer, W.E.; Rohwer, J.M.; Botha, F.C. Partial purification and characterisation of sucrose synthase in sugarcane (2005), J. Plant Physiol., 162, 11-20.
[Baroja-Fernandez 2003] Baroja-Fernandez, E.; Munoz, F.J.; Saikusa, T.; Rodriguez-Lopez, M.; Akazawa, T.; Pozueta-Romero, J. Sucrose synthase catalyzes the de novo production of ADPglucose linked to starch biosynthesis in heterotrophic tissues of plants (2003), Plant Cell Physiol., 44, 500-509.
[Klotz 2003] Klotz, K.L.; Finger, F.L.; Shelver, W.L. Characterization of two sucrose synthase isoforms in sugar beet root (2003), Plant Physiol. Biochem., 41, 107-115.
[Matic 2004] Matic, S.; Akerlund, H.E.; Everitt, E.; Widell, S. Sucrose synthase isoforms in cultured tobacco cells (2004), Plant Physiol. Biochem., 42, 299-306.
[Sauerzapfe 2008] Sauerzapfe, B.; Engels, L.; Elling, L. Broadening the biocatalytic properties of recombinant sucrose synthase 1 from potato (Solanum tuberosum L.) by expression in Escherichia coli and Saccharomyces cerevisiae (2008), Enzyme Microb. Technol., 43, 289-296.
[Hu 2009] Hu, L.; Meng, F.; Wang, S.; Sui, X.; Li, W.; Wei, Y.; Sun, J.; Zhang, Z. Changes in carbohydrate levels and their metabolic enzymes in leaves, phloem sap and mesocarp during cucumber (Cucumis sativus L.) fruit development (2009), Sci. Hortic., 121, 131-137.
[Polit 2012] Polit, J.T.; Ciereszko, I. Sucrose synthase activity and carbohydrates content in relation to phosphorylation status of Vicia faba root meristems during reactivation from sugar depletion (2012), J. Plant Physiol., 169, 1597-1606.
[Almagro 2012] Almagro, G.; Baroja-Fernandez, E.; Munoz, F.J.; Bahaji, A.; Etxeberria, E.; Li, J.; Montero, M.; Hidalgo, M.; Sesma, M.T.; Pozueta-Romero, J. No evidence for the occurrence of substrate inhibition of Arabidopsis thaliana sucrose synthase-1 (AtSUS1) by fructose and UDP-glucose (2012), Plant Signal. Behav., 7, 799-802.
[Baroja-Fernandez 2012] Baroja-Fernandez, E.; Munoz, F.J.; Li, J.; Bahaji, A.; Almagro, G.; Montero, M.; Etxeberria, E.; Hidalgo, M.; Sesma, M.T.; Pozueta-Romero, J. Sucrose synthase activity in the sus1/sus2/sus3/sus4 Arabidopsis mutant is sufficient to support normal cellulose and starch production (2012), Proc. Natl. Acad. Sci. USA, 109, 321-326.
[Diricks 2015] Diricks, M.; De Bruyn, F.; Van Daele, P.; Walmagh, M.; Desmet, T. Identification of sucrose synthase in nonphotosynthetic bacteria and characterization of the recombinant enzymes (2015), Appl. Microbiol. Biotechnol., 99, 8465-8474.
[Figueroa 2013] Figueroa, C.; Asencion Diez, M.; Kuhn, M.; McEwen, S.; Salerno, G.; Iglesias, A.; Ballicora, M. The unique nucleotide specificity of the sucrose synthase from Thermosynechococcus elongatus (2013), FEBS Lett., 587, 165-169.
[Wu 2015] Wu, R.; Asencion Diez, M.D.; Figueroa, C.M.; Machtey, M.; Iglesias, A.A.; Ballicora, M.A.; Liu, D. The crystal structure of Nitrosomonas europaea sucrose synthase reveals critical conformational changes and insights into sucrose metabolism in prokaryotes (2015), J. Bacteriol., 197, 2734-2746.
[Schmoelzer 2016] Schmoelzer, K.; Gutmann, A.; Diricks, M.; Desmet, T.; Nidetzky, B. Sucrose synthase A unique glycosyltransferase for biocatalytic glycosylation process development (2016), Biotechnol. Adv., 34, 88-111 .
[Pei 2019] Pei, J.; Chen, A.; Zhao, L.; Cao, F.; Li, X.; Xiao, W. Synergistic catalysis of glycosyltransferase and sucrose synthase to produce isoquercitrin through glycosylation of quercetin (2019), Chem. Nat. Compd., 55, 453-457 .
[Fedosejevs 2018] Fedosejevs, E.T.; Feil, R.; Lunn, J.E.; Plaxton, W.C. The signal metabolite trehalose-6-phosphate inhibits the sucrolytic activity of sucrose synthase from developing castor beans (2018), FEBS Lett., 592, 2525-2532 .
[Zhang 2019] Zhang, L.; Gao, Y.; Liu, X.; Guo, F.; Ma, C.; Liang, J.; Feng, X.; Li, C. Mining of sucrose synthases from Glycyrrhiza uralensis and their application in the construction of an efficient UDP-recycling system (2019), J. Agric. Food Chem., 67, 11694-11702 .
[Verma 2018] Verma, E.; Sharma, B.; Singal, H.; Munjal, R. Purification of sucrose synthase from thermotolerant wheat grains and its characterization (2018), J. Environ. Biol., 39, 459-466 .
[Diricks 2017] Diricks, M.; Gutmann, A.; Debacker, S.; Dewitte, G.; Nidetzky, B.; Desmet, T. Sequence determinants of nucleotide binding in sucrose synthase improving the affinity of a bacterial sucrose synthase for UDP by introducing plant residues (2017), Protein Eng. Des. Sel., 30, 141-148 .
[Chen 2023] Chen, K.; Lin, L.; Ma, R.; Ding, J.; Pan, H.; Tao, Y.; Li, Y.; Jia, H. Identification of sucrose synthase from Micractinium conductrix to favor biocatalytic glycosylation (2023), Front. Microbiol., 14, 1220208.